Automatic matches of the figure's words to Homo sapiens gene names (unchecked): ARCN1, TNF, CRP, IL6, CXCL8

Caption: Interactions of COPD and OSAS in inflammatory mechanisms that predispose to cardiovascular disease. Both COPD and OSAS are associated with elevated levels of C-reactive protein (CRP) and interleukin-6 (IL-6), in addition to tumour necrosis factor-alpha (TNF-α) and interleukin-8 (IL-8), and are also associated with oxidative stress. However, cigarette smoking and obesity are confounding variables in these associations. Hypoxia is a key factor in elevated TNF-α production in OSAS, which is particularly relevant to the overlap syndrome. Each inflammatory pathway has been associated with atherogenesis and subsequent cardiovascular disease. COPD, chronic obstructive pulmonary disease; OSAS, obstructive sleep apnoea syndrome. Reprinted with permission of the American Thoracic Society ().
Paper: Chronic obstructive pulmonary disease and obstructive sleep apnoea—the overlap syndrome. Walter T. McNicholas. J Thorac Dis. 2016 Feb;8(2):236-242. PMC4739970, F3
Pathway figure: Interactions of COPD and OSAS in inflammatory mechanisms that predispose to cardiovascular disease
